# Cntn1-Kcna1 complex

Organism: Rattus norvegicus
Source: CORUM
Cell line: rat brain
Purification: mass spectrometry studies of complexes
Reference: PMID 16504945

Proteomic analysis of rat brain Kv1.1 channels by affinity purification and nano-LC mass spectrometry showed that the Kv1.1 protein is assembled into complexes with a variety of molecules. Contactin1, one of these proteins, was purified with Kv1.1 from CNS plasma membranes and identified by nano-LC mass spectrometry.

Subunits (2):
- Cntn1 (contactin 1): Contactin-1
- Kcna1 (potassium voltage-gated channel subfamily A member 1): Potassium voltage-gated channel subfamily A member 1

Synonyms: Contactin1-Kv1.1 complex
Functions: plasma membrane; potassium channel complex
